# Microcephaly-capillary malformation syndrome
KEGG disease H01872
Category: Congenital malformation

Microcephaly-capillary malformation (MIC-CAP) syndrome is an autosomal recessive congenital neurocutaneous disorder characterized by severe microcephaly with progressive cortical atrophy, intractable epilepsy, profound developmental delay, and multiple small capillary malformations on the skin. In addition, affected patients have variable dysmorphic facial features and hypoplastic distal phalanges. Dysmorphic features include whorled hair pattern, low frontal hairline, hypertelorism, ptosis, epicanthic folds, long palpebral fissures, cleft palate, thin upper lip, short nose, low-set ears, and maxillary hypoplasia. Almost all patients exhibit variable degrees of distal limb abnormalities. Mutations in the STAMBP gene have been identified as causative in the pathogenesis of this syndrome.

Genes:
STAMBP (STAM binding protein)

Parent group:
Microcephaly syndrome

Classification:
Human diseases in ICD-11 classification > 20 Developmental anomalies > Multiple developmental anomalies or syndromes > LD20  Syndromes with central nervous system anomalies as a major feature

Cross-references:
ICD-11: LD20.2
ICD-10: Q87.8
OMIM: 614261

References:
Carter MT et al. A new syndrome with multiple capillary malformations, intractable seizures, and brain and limb anomalies. Am J Med Genet A 155A:301-6 (2011) doi:10.1002/ajmg.a.33841
Mirzaa GM et al. The microcephaly-capillary malformation syndrome. Am J Med Genet A 155A:2080-7 (2011) doi:10.1002/ajmg.a.34118
McDonell LM et al. Mutations in STAMBP, encoding a deubiquitinating enzyme, cause microcephaly-capillary malformation syndrome. Nat Genet 45:556-62 (2013) doi:10.1038/ng.2602
Pavlovic M et al. The microcephaly-capillary malformation syndrome in two brothers with novel clinical features. Pediatr Neurol 51:560-5 (2014) doi:10.1016/j.pediatrneurol.2014.07.006
Faqeih EA et al. Novel STAMBP mutation and additional findings in an Arabic family. Am J Med Genet A 167A:805-9 (2015) doi:10.1002/ajmg.a.36782
